Left side:
- L-glutamyl-tRNA(Gln): GENERIC:9684; reactive part 3'-(L-glutamate)adenylyl group (CHEBI:78520)
- ATP [ATP(4−)]: CHEBI:30616; formula C10H12N5O13P3, charge -4; SMILES Nc1ncnc2c1ncn2[C@@H]1O[C@H](COP(=O)([O-])OP(=O)([O-])OP(=O)([O-])[O-])[C@@H](O)[C@H]1O
Right side:
- 5-phospho-L-glutamyl-tRNA(Gln): GENERIC:15032; reactive part 3'-(5-phosphooxy-L-glutamate)adenylyl group (CHEBI:142449)
- ADP [ADP(3−)]: CHEBI:456216; formula C10H12N5O10P2, charge -3; SMILES Nc1ncnc2c1ncn2[C@@H]1O[C@H](COP(=O)([O-])OP(=O)([O-])[O-])[C@@H](O)[C@H]1O
Reaction SMILES (left to right): *P(=O)([O-])OC[C@H]1O[C@@H](N2C=NC3=C2N=CN=C3N)[C@H](O)[C@@H]1OC(=O)[C@@H]([NH3+])CCC(=O)[O-].NC1=NC=NC2=C1N=CN2[C@@H]1O[C@H](COP(=O)([O-])OP(=O)([O-])OP(=O)([O-])[O-])[C@@H](O)[C@H]1O>>*P(=O)([O-])OC[C@H]1O[C@@H](N2C=NC3=C2N=CN=C3N)[C@H](O)[C@@H]1OC(=O)[C@@H]([NH3+])CCC(=O)OP(=O)([O-])[O-].NC1=NC=NC2=C1N=CN2[C@@H]1O[C@H](COP(=O)([O-])OP(=O)([O-])[O-])[C@@H](O)[C@H]1O
Status: approved, chemically balanced.

- Pelotomaculum thermopropionicum (strain DSM 13744 / JCM 10971 / SI): gatB, Aspartyl/glutamyl-tRNA(Asn/Gln) amidotransferase subunit B (A5CZ96; by sequence model)
- Penicillium rubens (strain ATCC 28089 / DSM 1075 / NRRL 1951 / Wisconsin 54-1255) (Penicillium chrysogenum): Pc13g09720, Glutamyl-tRNA(Gln) amidotransferase subunit B, mitochondrial (B6H4I3; by sequence model)
- Persephonella marina (strain DSM 14350 / EX-H1): gatB, Aspartyl/glutamyl-tRNA(Asn/Gln) amidotransferase subunit B (C0QUH9; by sequence model)
- Physcomitrium patens (Spreading-leaved earth moss) (Physcomitrella patens): GATB, Glutamyl-tRNA(Gln) amidotransferase subunit B, chloroplastic/mitochondrial (A9TWD9; by sequence model)
- Phytophthora infestans (strain T30-4) (Potato late blight agent): PITG_07062, Glutamyl-tRNA(Gln) amidotransferase subunit B, mitochondrial (D0N761; by sequence model)
- Picosynechococcus sp. (strain ATCC 27264 / PCC 7002 / PR-6) (Agmenellum quadruplicatum): gatB, Aspartyl/glutamyl-tRNA(Asn/Gln) amidotransferase subunit B (B1XKN8; by sequence model)
- Podospora anserina (strain S / ATCC MYA-4624 / DSM 980 / FGSC 10383) (Pleurage anserina): Pa_5_9870, Glutamyl-tRNA(Gln) amidotransferase subunit B, mitochondrial (B2AL82; by sequence model)
- Polynucleobacter asymbioticus (strain DSM 18221 / CIP 109841 / QLW-P1DMWA-1) (Polynucleobacter necessarius subsp. asymbioticus): gatB, Aspartyl/glutamyl-tRNA(Asn/Gln) amidotransferase subunit B (A4T0G5; by sequence model)
- Prochlorococcus marinus (strain AS9601): gatB, Aspartyl/glutamyl-tRNA(Asn/Gln) amidotransferase subunit B (A2BNH6; by sequence model)
- Prochlorococcus marinus (strain MIT 9303): gatB, Aspartyl/glutamyl-tRNA(Asn/Gln) amidotransferase subunit B (A2CDJ8; by sequence model)
- Prochlorococcus marinus (strain MIT 9312): gatB, Aspartyl/glutamyl-tRNA(Asn/Gln) amidotransferase subunit B (Q31DD5; by sequence model)
- Prochlorococcus marinus (strain MIT 9313): gatB, Aspartyl/glutamyl-tRNA(Asn/Gln) amidotransferase subunit B (Q7TUK1; by sequence model)
- Prochlorococcus marinus (strain MIT 9515): gatB, Aspartyl/glutamyl-tRNA(Asn/Gln) amidotransferase subunit B (A2BU03; by sequence model)
- Prochlorococcus marinus (strain NATL1A): gatB, Aspartyl/glutamyl-tRNA(Asn/Gln) amidotransferase subunit B (A2BZG6; by sequence model)
- Prochlorococcus marinus (strain NATL2A): gatB, Aspartyl/glutamyl-tRNA(Asn/Gln) amidotransferase subunit B (Q46I09; by sequence model)
- Prochlorococcus marinus (strain SARG / CCMP1375 / SS120): gatB, Aspartyl/glutamyl-tRNA(Asn/Gln) amidotransferase subunit B (Q7VEG1; by sequence model)
- Prochlorococcus marinus subsp. pastoris (strain CCMP1986 / NIES-2087 / MED4): gatB, Aspartyl/glutamyl-tRNA(Asn/Gln) amidotransferase subunit B (Q7V3M7; by sequence model)
- Prosthecochloris aestuarii (strain DSM 271 / SK 413): gatB, Aspartyl/glutamyl-tRNA(Asn/Gln) amidotransferase subunit B (B4S5P3; by sequence model)
- Protochlamydia amoebophila (strain UWE25): gatB, Aspartyl/glutamyl-tRNA(Asn/Gln) amidotransferase subunit B (Q6MDF6; by sequence model)
- Pseudarthrobacter chlorophenolicus (strain ATCC 700700 / DSM 12829 / CIP 107037 / JCM 12360 / KCTC 9906 / NCIMB 13794 / A6) (Arthrobacter chlorophenolicus): gatB, Aspartyl/glutamyl-tRNA(Asn/Gln) amidotransferase subunit B (B8HFK2; by sequence model)
- Pseudomonas aeruginosa (strain ATCC 15692 / DSM 22644 / CIP 104116 / JCM 14847 / LMG 12228 / 1C / PRS 101 / PAO1): gatB, Aspartyl/glutamyl-tRNA(Asn/Gln) amidotransferase subunit B (Q9HVT7; by sequence model)
- Pseudomonas aeruginosa (strain LESB58): gatB, Aspartyl/glutamyl-tRNA(Asn/Gln) amidotransferase subunit B (B7V024; by sequence model)
- Pseudomonas aeruginosa (strain UCBPP-PA14): gatB, Aspartyl/glutamyl-tRNA(Asn/Gln) amidotransferase subunit B (Q02GV7; by sequence model)
- Pseudomonas entomophila (strain DSM 28517 / CCUG 61470 / CECT 7985 / L48): gatB, Aspartyl/glutamyl-tRNA(Asn/Gln) amidotransferase subunit B (Q1IED4; by sequence model)
- Pseudomonas fluorescens (strain ATCC BAA-477 / NRRL B-23932 / Pf-5): gatB, Aspartyl/glutamyl-tRNA(Asn/Gln) amidotransferase subunit B (Q4KIA9; by sequence model)
- Pseudomonas fluorescens (strain Pf0-1): gatB, Aspartyl/glutamyl-tRNA(Asn/Gln) amidotransferase subunit B (Q3KI28; by sequence model)
- Pseudomonas fluorescens (strain SBW25): gatB, Aspartyl/glutamyl-tRNA(Asn/Gln) amidotransferase subunit B (C3K6Y3; by sequence model)
- Pseudomonas paraeruginosa (strain DSM 24068 / PA7) (Pseudomonas aeruginosa (strain PA7)): gatB, Aspartyl/glutamyl-tRNA(Asn/Gln) amidotransferase subunit B (A6VBJ9; by sequence model)
- Pseudomonas putida (strain ATCC 47054 / DSM 6125 / CFBP 8728 / NCIMB 11950 / KT2440): gatB, Aspartyl/glutamyl-tRNA(Asn/Gln) amidotransferase subunit B (Q88PC0; by sequence model)
- Pseudomonas putida (strain ATCC 700007 / DSM 6899 / JCM 31910 / BCRC 17059 / LMG 24140 / F1): gatB, Aspartyl/glutamyl-tRNA(Asn/Gln) amidotransferase subunit B (A5VZ21; by sequence model)
- Pseudomonas putida (strain GB-1): gatB, Aspartyl/glutamyl-tRNA(Asn/Gln) amidotransferase subunit B (B0KQF9; by sequence model)
- Pseudomonas putida (strain W619): gatB, Aspartyl/glutamyl-tRNA(Asn/Gln) amidotransferase subunit B (B1JDP2; by sequence model)
- Pseudomonas savastanoi pv. phaseolicola (strain 1448A / Race 6) (Pseudomonas syringae pv. phaseolicola (strain 1448A / Race 6)): gatB, Aspartyl/glutamyl-tRNA(Asn/Gln) amidotransferase subunit B (Q48E91; by sequence model)
- Pseudomonas syringae pv. syringae (strain B728a): gatB, Aspartyl/glutamyl-tRNA(Asn/Gln) amidotransferase subunit B (Q4ZNS6; by sequence model)
- Pseudomonas syringae pv. tomato (strain ATCC BAA-871 / DC3000): gatB, Aspartyl/glutamyl-tRNA(Asn/Gln) amidotransferase subunit B (Q87WR8; by sequence model)
- Pseudothermotoga lettingae (strain ATCC BAA-301 / DSM 14385 / NBRC 107922 / TMO) (Thermotoga lettingae): gatB, Aspartyl/glutamyl-tRNA(Asn/Gln) amidotransferase subunit B (A8F5H5; by sequence model)
- Psychrobacter arcticus (strain DSM 17307 / VKM B-2377 / 273-4): gatB, Aspartyl/glutamyl-tRNA(Asn/Gln) amidotransferase subunit B (Q4FUG5; by sequence model)
- Psychrobacter cryohalolentis (strain ATCC BAA-1226 / DSM 17306 / VKM B-2378 / K5): gatB, Aspartyl/glutamyl-tRNA(Asn/Gln) amidotransferase subunit B (Q1QDJ5; by sequence model)
- Pyricularia oryzae (strain 70-15 / ATCC MYA-4617 / FGSC 8958) (Rice blast fungus) (Magnaporthe oryzae): MGG_03390, Glutamyl-tRNA(Gln) amidotransferase subunit B, mitochondrial (A4R713; by sequence model)
- Ralstonia nicotianae (strain ATCC BAA-1114 / GMI1000) (Ralstonia solanacearum): gatB, Aspartyl/glutamyl-tRNA(Asn/Gln) amidotransferase subunit B (Q8Y3C6; by sequence model)
- Ralstonia pickettii (strain 12J): gatB, Aspartyl/glutamyl-tRNA(Asn/Gln) amidotransferase subunit B (B2U7W0; by sequence model)
- Rhizobium etli (strain ATCC 51251 / DSM 11541 / JCM 21823 / NBRC 15573 / CFN 42): gatB, Aspartyl/glutamyl-tRNA(Asn/Gln) amidotransferase subunit B (Q2K933; by sequence model)
- Rhizobium etli (strain CIAT 652): gatB, Aspartyl/glutamyl-tRNA(Asn/Gln) amidotransferase subunit B (B3PXX8; by sequence model)
- Rhizobium johnstonii (strain DSM 114642 / LMG 32736 / 3841) (Rhizobium leguminosarum bv. viciae): gatB, Aspartyl/glutamyl-tRNA(Asn/Gln) amidotransferase subunit B (Q1MHI9; by sequence model)
- Rhizobium leguminosarum bv. trifolii (strain WSM2304): gatB, Aspartyl/glutamyl-tRNA(Asn/Gln) amidotransferase subunit B (B5ZMJ6; by sequence model)
- Rhizobium meliloti (strain 1021) (Ensifer meliloti) (Sinorhizobium meliloti): gatB, Aspartyl/glutamyl-tRNA(Asn/Gln) amidotransferase subunit B (Q92QK5; by sequence model)
- Rhizorhabdus wittichii (strain DSM 6014 / CCUG 31198 / JCM 15750 / NBRC 105917 / EY 4224 / RW1) (Sphingomonas wittichii): gatB, Aspartyl/glutamyl-tRNA(Asn/Gln) amidotransferase subunit B (A5V3U9; by sequence model)
- Rhodococcus erythropolis (strain PR4 / NBRC 100887): gatB, Aspartyl/glutamyl-tRNA(Asn/Gln) amidotransferase subunit B (C0ZXL3; by sequence model)
- Rhodococcus jostii (strain RHA1): gatB, Aspartyl/glutamyl-tRNA(Asn/Gln) amidotransferase subunit B (Q0S2I1; by sequence model)
- Rhodococcus opacus (strain B4): gatB, Aspartyl/glutamyl-tRNA(Asn/Gln) amidotransferase subunit B (C1B2L3; by sequence model)
- Rhodopirellula baltica (strain DSM 10527 / NCIMB 13988 / SH1): gatB, Aspartyl/glutamyl-tRNA(Asn/Gln) amidotransferase subunit B (Q7UK56; by sequence model)
- Rhodopseudomonas palustris (strain ATCC BAA-98 / CGA009): gatB, Aspartyl/glutamyl-tRNA(Asn/Gln) amidotransferase subunit B (P61347; by sequence model)
- Rhodopseudomonas palustris (strain BisA53): gatB, Aspartyl/glutamyl-tRNA(Asn/Gln) amidotransferase subunit B (Q07L96; by sequence model)
- Rhodopseudomonas palustris (strain BisB18): gatB, Aspartyl/glutamyl-tRNA(Asn/Gln) amidotransferase subunit B (Q215W3; by sequence model)
- Rhodopseudomonas palustris (strain BisB5): gatB, Aspartyl/glutamyl-tRNA(Asn/Gln) amidotransferase subunit B (Q135J9; by sequence model)
- Rhodopseudomonas palustris (strain HaA2): gatB, Aspartyl/glutamyl-tRNA(Asn/Gln) amidotransferase subunit B (Q2IXB5; by sequence model)
- Rhodospirillum centenum (strain ATCC 51521 / SW): gatB, Aspartyl/glutamyl-tRNA(Asn/Gln) amidotransferase subunit B (B6IPU4; by sequence model)
- Rhodospirillum rubrum (strain ATCC 11170 / ATH 1.1.1 / DSM 467 / LMG 4362 / NCIMB 8255 / S1): gatB, Aspartyl/glutamyl-tRNA(Asn/Gln) amidotransferase subunit B (Q2RPH5; by sequence model)
- Ricinus communis (Castor bean): GATB, Glutamyl-tRNA(Gln) amidotransferase subunit B, chloroplastic/mitochondrial (B9SQR9; by sequence model)
- Rickettsia africae (strain ESF-5): gatB, Aspartyl/glutamyl-tRNA(Asn/Gln) amidotransferase subunit B (C3PMI9; by sequence model)
- Rickettsia bellii (strain OSU 85-389): gatB, Aspartyl/glutamyl-tRNA(Asn/Gln) amidotransferase subunit B (A8GV45; by sequence model)
- Rickettsia bellii (strain RML369-C): gatB, Aspartyl/glutamyl-tRNA(Asn/Gln) amidotransferase subunit B (Q1RHE8; by sequence model)
- Rickettsia canadensis (strain McKiel): gatB, Aspartyl/glutamyl-tRNA(Asn/Gln) amidotransferase subunit B (A8EXM0; by sequence model)
- Rickettsia conorii (strain ATCC VR-613 / Malish 7): gatB, Aspartyl/glutamyl-tRNA(Asn/Gln) amidotransferase subunit B (Q92J76; by sequence model)
- Rickettsia felis (strain ATCC VR-1525 / URRWXCal2) (Rickettsia azadi): gatB, Aspartyl/glutamyl-tRNA(Asn/Gln) amidotransferase subunit B (Q4UKF0; by sequence model)
- Rickettsia peacockii (strain Rustic): gatB, Aspartyl/glutamyl-tRNA(Asn/Gln) amidotransferase subunit B (C4K0R5; by sequence model)
- Rickettsia prowazekii (strain Madrid E): gatB, Aspartyl/glutamyl-tRNA(Asn/Gln) amidotransferase subunit B (Q9ZE11; by sequence model)
- Rickettsia rickettsii (strain Iowa): gatB, Aspartyl/glutamyl-tRNA(Asn/Gln) amidotransferase subunit B (B0BWC2; by sequence model)
- Rickettsia rickettsii (strain Sheila Smith): gatB, Aspartyl/glutamyl-tRNA(Asn/Gln) amidotransferase subunit B (A8GQX6; by sequence model)
- Rickettsia typhi (strain ATCC VR-144 / Wilmington): gatB, Aspartyl/glutamyl-tRNA(Asn/Gln) amidotransferase subunit B (Q68XL7; by sequence model)
- Rippkaea orientalis (strain PCC 8801 / RF-1) (Cyanothece sp. (strain PCC 8801)): gatB, Aspartyl/glutamyl-tRNA(Asn/Gln) amidotransferase subunit B (B7K293; by sequence model)
- Roseiflexus castenholzii (strain DSM 13941 / HLO8): gatB, Aspartyl/glutamyl-tRNA(Asn/Gln) amidotransferase subunit B (A7NQY6; by sequence model)
- Roseiflexus sp. (strain RS-1): gatB, Aspartyl/glutamyl-tRNA(Asn/Gln) amidotransferase subunit B (A5USB5; by sequence model)
- Roseobacter denitrificans (strain ATCC 33942 / OCh 114) (Erythrobacter sp. (strain OCh 114)) (Roseobacter denitrificans): gatB, Aspartyl/glutamyl-tRNA(Asn/Gln) amidotransferase subunit B (Q163L1; by sequence model)
- Ruegeria pomeroyi (strain ATCC 700808 / DSM 15171 / DSS-3) (Silicibacter pomeroyi): gatB, Aspartyl/glutamyl-tRNA(Asn/Gln) amidotransferase subunit B (Q5LPK1; by sequence model)
- Ruegeria sp. (strain TM1040) (Silicibacter sp.): gatB, Aspartyl/glutamyl-tRNA(Asn/Gln) amidotransferase subunit B (Q1GIT2; by sequence model)
- Ruminiclostridium cellulolyticum (strain ATCC 35319 / DSM 5812 / JCM 6584 / H10) (Clostridium cellulolyticum): gatB, Aspartyl/glutamyl-tRNA(Asn/Gln) amidotransferase subunit B (B8I602; by sequence model)
- Ruthia magnifica subsp. Calyptogena magnifica: gatB, Aspartyl/glutamyl-tRNA(Asn/Gln) amidotransferase subunit B (A1AW14; by sequence model)
- Saccharolobus solfataricus (strain ATCC 35092 / DSM 1617 / JCM 11322 / P2) (Sulfolobus solfataricus): gatB, Aspartyl/glutamyl-tRNA(Asn/Gln) amidotransferase subunit B (Q980Q3; by sequence model)
- Saccharomyces cerevisiae (strain ATCC 204508 / S288c) (Baker's yeast): PET112, Glutamyl-tRNA(Gln) amidotransferase subunit B, mitochondrial (P33893; by sequence model)
- Saccharomyces cerevisiae (strain AWRI1631) (Baker's yeast): PET112, Glutamyl-tRNA(Gln) amidotransferase subunit B, mitochondrial (B5VDR1; by sequence model)
- Saccharomyces cerevisiae (strain JAY291) (Baker's yeast): PET112, Glutamyl-tRNA(Gln) amidotransferase subunit B, mitochondrial (C7GK54; by sequence model)
- Saccharomyces cerevisiae (strain Lalvin EC1118 / Prise de mousse) (Baker's yeast): PET112, Glutamyl-tRNA(Gln) amidotransferase subunit B, mitochondrial (C8Z3R4; by sequence model)
- Saccharomyces cerevisiae (strain RM11-1a) (Baker's yeast): PET112, Glutamyl-tRNA(Gln) amidotransferase subunit B, mitochondrial (B3LNL2; by sequence model)
- Saccharomyces cerevisiae (strain YJM789) (Baker's yeast): PET112, Glutamyl-tRNA(Gln) amidotransferase subunit B, mitochondrial (A6ZKM2; by sequence model)
- Saccharophagus degradans (strain 2-40 / ATCC 43961 / DSM 17024): gatB, Aspartyl/glutamyl-tRNA(Asn/Gln) amidotransferase subunit B (Q21FS7; by sequence model)
- Salinibacter ruber (strain DSM 13855 / M31): gatB, Aspartyl/glutamyl-tRNA(Asn/Gln) amidotransferase subunit B (Q2S1B9; by sequence model)
- Salinispora arenicola (strain CNS-205): gatB, Aspartyl/glutamyl-tRNA(Asn/Gln) amidotransferase subunit B (A8M5E7; by sequence model)
- Salinispora tropica (strain ATCC BAA-916 / DSM 44818 / JCM 13857 / NBRC 105044 / CNB-440): gatB, Aspartyl/glutamyl-tRNA(Asn/Gln) amidotransferase subunit B (A4X491; by sequence model)
- Scheffersomyces stipitis (strain ATCC 58785 / CBS 6054 / NBRC 10063 / NRRL Y-11545) (Yeast) (Pichia stipitis): PET112, Glutamyl-tRNA(Gln) amidotransferase subunit B, mitochondrial (A3GFV6; by sequence model)
- Schizosaccharomyces japonicus (strain yFS275 / FY16936) (Fission yeast): SJAG_01577, Glutamyl-tRNA(Gln) amidotransferase subunit B, mitochondrial (B6JYB6; by sequence model)
- Schizosaccharomyces pombe (strain 972 / ATCC 24843) (Fission yeast): gta2, Glutamyl-tRNA(Gln) amidotransferase subunit B, mitochondrial (Q9UT77; by sequence model)
- Shouchella clausii (strain KSM-K16) (Alkalihalobacillus clausii): gatB, Aspartyl/glutamyl-tRNA(Asn/Gln) amidotransferase subunit B (Q5WJ19; by sequence model)
- Sinorhizobium fredii (strain NBRC 101917 / NGR234): gatB, Aspartyl/glutamyl-tRNA(Asn/Gln) amidotransferase subunit B (C3MAA7; by sequence model)
- Sinorhizobium medicae (strain WSM419) (Ensifer medicae): gatB, Aspartyl/glutamyl-tRNA(Asn/Gln) amidotransferase subunit B (A6U821; by sequence model)
- Solidesulfovibrio magneticus (strain ATCC 700980 / DSM 13731 / RS-1) (Desulfovibrio magneticus): gatB, Aspartyl/glutamyl-tRNA(Asn/Gln) amidotransferase subunit B (C4XIR3; by sequence model)
- Sorghum bicolor (Sorghum) (Sorghum vulgare): GATB, Glutamyl-tRNA(Gln) amidotransferase subunit B, chloroplastic/mitochondrial (C5Y3V8; by sequence model)
- Staphylococcus aureus: gatB, Aspartyl/glutamyl-tRNA(Asn/Gln) amidotransferase subunit B (Q9RF06; by sequence model)
- Staphylococcus aureus (strain COL): gatB, Aspartyl/glutamyl-tRNA(Asn/Gln) amidotransferase subunit B (Q5HEM3; by sequence model)
- Staphylococcus aureus (strain JH1): gatB, Aspartyl/glutamyl-tRNA(Asn/Gln) amidotransferase subunit B (A6U304; by sequence model)
- Staphylococcus aureus (strain JH9): gatB, Aspartyl/glutamyl-tRNA(Asn/Gln) amidotransferase subunit B (A5IU66; by sequence model)
- Staphylococcus aureus (strain MRSA252): gatB, Aspartyl/glutamyl-tRNA(Asn/Gln) amidotransferase subunit B (Q6GFF8; by sequence model)
- Staphylococcus aureus (strain MSSA476): gatB, Aspartyl/glutamyl-tRNA(Asn/Gln) amidotransferase subunit B (Q6G834; by sequence model)
- Staphylococcus aureus (strain MW2): gatB, Aspartyl/glutamyl-tRNA(Asn/Gln) amidotransferase subunit B (P64202; by sequence model)
- Staphylococcus aureus (strain Mu3 / ATCC 700698): gatB, Aspartyl/glutamyl-tRNA(Asn/Gln) amidotransferase subunit B (A7X426; by sequence model)
- Staphylococcus aureus (strain Mu50 / ATCC 700699): gatB, Aspartyl/glutamyl-tRNA(Asn/Gln) amidotransferase subunit B (P64201; curator inference; PMID:16809541)
- Staphylococcus aureus (strain N315): gatB, Aspartyl/glutamyl-tRNA(Asn/Gln) amidotransferase subunit B (P99169; by sequence model)
- Staphylococcus aureus (strain NCTC 8325 / PS 47): gatB, Aspartyl/glutamyl-tRNA(Asn/Gln) amidotransferase subunit B (Q2FWZ0; by sequence model)
- Staphylococcus aureus (strain Newman): gatB, Aspartyl/glutamyl-tRNA(Asn/Gln) amidotransferase subunit B (A6QIC7; by sequence model)
- Staphylococcus aureus (strain USA300 / TCH1516): gatB, Aspartyl/glutamyl-tRNA(Asn/Gln) amidotransferase subunit B (A8Z2R3; by sequence model)
- Staphylococcus aureus (strain USA300): gatB, Aspartyl/glutamyl-tRNA(Asn/Gln) amidotransferase subunit B (Q2FFJ6; by sequence model)
- Staphylococcus aureus (strain bovine RF122 / ET3-1): gatB, Aspartyl/glutamyl-tRNA(Asn/Gln) amidotransferase subunit B (Q2YU27; by sequence model)
- Staphylococcus carnosus (strain TM300): gatB, Aspartyl/glutamyl-tRNA(Asn/Gln) amidotransferase subunit B (B9DMT7; by sequence model)
- Staphylococcus epidermidis (strain ATCC 12228 / FDA PCI 1200): gatB, Aspartyl/glutamyl-tRNA(Asn/Gln) amidotransferase subunit B (Q8CRU4; by sequence model)
- Staphylococcus epidermidis (strain ATCC 35984 / DSM 28319 / BCRC 17069 / CCUG 31568 / BM 3577 / RP62A): gatB, Aspartyl/glutamyl-tRNA(Asn/Gln) amidotransferase subunit B (Q5HN35; by sequence model)
- Staphylococcus haemolyticus (strain JCSC1435): gatB, Aspartyl/glutamyl-tRNA(Asn/Gln) amidotransferase subunit B (Q4L7L3; by sequence model)
- Staphylococcus saprophyticus subsp. saprophyticus (strain ATCC 15305 / DSM 20229 / NCIMB 8711 / NCTC 7292 / S-41): gatB, Aspartyl/glutamyl-tRNA(Asn/Gln) amidotransferase subunit B (Q49YU3; by sequence model)
- Staphylococcus sp: gatB, Aspartyl/glutamyl-tRNA(Asn/Gln) amidotransferase subunit B (Q45486; by sequence model)
- Streptococcus agalactiae serotype III (strain NEM316): gatB, Aspartyl/glutamyl-tRNA(Asn/Gln) amidotransferase subunit B (Q8E3P5; by sequence model)
- Streptococcus agalactiae serotype Ia (strain ATCC 27591 / A909 / CDC SS700): gatB, Aspartyl/glutamyl-tRNA(Asn/Gln) amidotransferase subunit B (Q3JZM2; by sequence model)
- Streptococcus agalactiae serotype V (strain ATCC BAA-611 / 2603 V/R): gatB, Aspartyl/glutamyl-tRNA(Asn/Gln) amidotransferase subunit B (Q8DY26; by sequence model)
- Streptococcus equi subsp. equi (strain 4047): gatB, Aspartyl/glutamyl-tRNA(Asn/Gln) amidotransferase subunit B (C0M7E9; by sequence model)
- Streptococcus equi subsp. zooepidemicus (strain H70): gatB, Aspartyl/glutamyl-tRNA(Asn/Gln) amidotransferase subunit B (C0ME96; by sequence model)
- Streptococcus equi subsp. zooepidemicus (strain MGCS10565): gatB, Aspartyl/glutamyl-tRNA(Asn/Gln) amidotransferase subunit B (B4U198; by sequence model)
- Streptococcus gordonii (strain Challis / ATCC 35105 / BCRC 15272 / CH1 / DL1 / V288): gatB, Aspartyl/glutamyl-tRNA(Asn/Gln) amidotransferase subunit B (A8AVE3; by sequence model)
- Streptococcus mutans serotype c (strain ATCC 700610 / UA159): gatB, Aspartyl/glutamyl-tRNA(Asn/Gln) amidotransferase subunit B (Q8DSG6; by sequence model)
- Streptococcus pneumoniae (strain 70585): gatB, Aspartyl/glutamyl-tRNA(Asn/Gln) amidotransferase subunit B (C1C5H1; by sequence model)
- Streptococcus pneumoniae (strain ATCC 700669 / Spain 23F-1): gatB, Aspartyl/glutamyl-tRNA(Asn/Gln) amidotransferase subunit B (B8ZLK0; by sequence model)
- Streptococcus pneumoniae (strain ATCC BAA-255 / R6): gatB, Aspartyl/glutamyl-tRNA(Asn/Gln) amidotransferase subunit B (Q8DR11; by sequence model)
- Streptococcus pneumoniae (strain CGSP14): gatB, Aspartyl/glutamyl-tRNA(Asn/Gln) amidotransferase subunit B (B2ILX7; by sequence model)
- Streptococcus pneumoniae (strain Hungary19A-6): gatB, Aspartyl/glutamyl-tRNA(Asn/Gln) amidotransferase subunit B (B1I9M7; by sequence model)
- Streptococcus pneumoniae (strain JJA): gatB, Aspartyl/glutamyl-tRNA(Asn/Gln) amidotransferase subunit B (C1CCJ9; by sequence model)
- Streptococcus pneumoniae (strain P1031): gatB, Aspartyl/glutamyl-tRNA(Asn/Gln) amidotransferase subunit B (C1CIT7; by sequence model)
- Streptococcus pneumoniae (strain Taiwan19F-14): gatB, Aspartyl/glutamyl-tRNA(Asn/Gln) amidotransferase subunit B (C1CPU6; by sequence model)
- Streptococcus pneumoniae serotype 19F (strain G54): gatB, Aspartyl/glutamyl-tRNA(Asn/Gln) amidotransferase subunit B (B5E1P6; by sequence model)
- Streptococcus pneumoniae serotype 2 (strain D39 / NCTC 7466): gatB, Aspartyl/glutamyl-tRNA(Asn/Gln) amidotransferase subunit B (Q04M42; by sequence model)
- Streptococcus pneumoniae serotype 4 (strain ATCC BAA-334 / TIGR4): gatB, Aspartyl/glutamyl-tRNA(Asn/Gln) amidotransferase subunit B (Q97SE7; by sequence model)
- Streptococcus pyogenes serotype M1: gatB, Aspartyl/glutamyl-tRNA(Asn/Gln) amidotransferase subunit B (Q99YC1; by sequence model)
- Streptococcus pyogenes serotype M12 (strain MGAS2096): gatB, Aspartyl/glutamyl-tRNA(Asn/Gln) amidotransferase subunit B (Q1JA75; by sequence model)
- Streptococcus pyogenes serotype M12 (strain MGAS9429): gatB, Aspartyl/glutamyl-tRNA(Asn/Gln) amidotransferase subunit B (Q1JKC8; by sequence model)
- Streptococcus pyogenes serotype M18 (strain MGAS8232): gatB, Aspartyl/glutamyl-tRNA(Asn/Gln) amidotransferase subunit B (Q8NZM1; by sequence model)
- Streptococcus pyogenes serotype M2 (strain MGAS10270): gatB, Aspartyl/glutamyl-tRNA(Asn/Gln) amidotransferase subunit B (Q1JFC0; by sequence model)
- Streptococcus pyogenes serotype M28 (strain MGAS6180): gatB, Aspartyl/glutamyl-tRNA(Asn/Gln) amidotransferase subunit B (Q48RQ5; by sequence model)
- Streptococcus pyogenes serotype M3 (strain ATCC BAA-595 / MGAS315): gatB, Aspartyl/glutamyl-tRNA(Asn/Gln) amidotransferase subunit B (P0DB26; by sequence model)
- Streptococcus pyogenes serotype M3 (strain SSI-1): gatB, Aspartyl/glutamyl-tRNA(Asn/Gln) amidotransferase subunit B (P0DB27; by sequence model)
- Streptococcus pyogenes serotype M4 (strain MGAS10750): gatB, Aspartyl/glutamyl-tRNA(Asn/Gln) amidotransferase subunit B (Q1J570; by sequence model)
- Streptococcus pyogenes serotype M49 (strain NZ131): gatB, Aspartyl/glutamyl-tRNA(Asn/Gln) amidotransferase subunit B (B5XHZ8; by sequence model)
- Streptococcus pyogenes serotype M5 (strain Manfredo): gatB, Aspartyl/glutamyl-tRNA(Asn/Gln) amidotransferase subunit B (A2RCV8; by sequence model)
- Streptococcus pyogenes serotype M6 (strain ATCC BAA-946 / MGAS10394): gatB, Aspartyl/glutamyl-tRNA(Asn/Gln) amidotransferase subunit B (Q5XAC8; by sequence model)
- Streptococcus sanguinis (strain SK36): gatB, Aspartyl/glutamyl-tRNA(Asn/Gln) amidotransferase subunit B (A3CLF9; by sequence model)
- Streptococcus suis (strain 05ZYH33): gatB, Aspartyl/glutamyl-tRNA(Asn/Gln) amidotransferase subunit B (A4VT84; by sequence model)
- Streptococcus suis (strain 98HAH33): gatB, Aspartyl/glutamyl-tRNA(Asn/Gln) amidotransferase subunit B (A4VZG6; by sequence model)
- Streptococcus thermophilus (strain ATCC BAA-250 / LMG 18311): gatB, Aspartyl/glutamyl-tRNA(Asn/Gln) amidotransferase subunit B (Q5M313; by sequence model)
- Streptococcus thermophilus (strain ATCC BAA-491 / LMD-9): gatB, Aspartyl/glutamyl-tRNA(Asn/Gln) amidotransferase subunit B (Q03J82; by sequence model)
- Streptococcus thermophilus (strain CNRZ 1066): gatB, Aspartyl/glutamyl-tRNA(Asn/Gln) amidotransferase subunit B (Q5LYF0; by sequence model)
- Streptococcus uberis (strain ATCC BAA-854 / 0140J): gatB, Aspartyl/glutamyl-tRNA(Asn/Gln) amidotransferase subunit B (B9DVG5; by sequence model)
- Streptomyces avermitilis (strain ATCC 31267 / DSM 46492 / JCM 5070 / NBRC 14893 / NCIMB 12804 / NRRL 8165 / MA-4680): gatB, Aspartyl/glutamyl-tRNA(Asn/Gln) amidotransferase subunit B (Q82JL2; by sequence model)
- Streptomyces coelicolor (strain ATCC BAA-471 / A3(2) / M145): gatB, Aspartyl/glutamyl-tRNA(Asn/Gln) amidotransferase subunit B (Q9Z578; by sequence model)
- Stutzerimonas stutzeri (strain A1501) (Pseudomonas stutzeri): gatB, Aspartyl/glutamyl-tRNA(Asn/Gln) amidotransferase subunit B (A4VIA8; by sequence model)
- Sulfolobus acidocaldarius (strain ATCC 33909 / DSM 639 / JCM 8929 / NBRC 15157 / NCIMB 11770): gatB, Aspartyl/glutamyl-tRNA(Asn/Gln) amidotransferase subunit B (Q4JAU9; by sequence model)
- Sulfurimonas denitrificans (strain ATCC 33889 / DSM 1251) (Thiomicrospira denitrificans (strain ATCC 33889 / DSM 1251)): gatB, Aspartyl/glutamyl-tRNA(Asn/Gln) amidotransferase subunit B (Q30QX0; by sequence model)
- Sulfurisphaera tokodaii (strain DSM 16993 / JCM 10545 / NBRC 100140 / 7) (Sulfolobus tokodaii): gatB, Aspartyl/glutamyl-tRNA(Asn/Gln) amidotransferase subunit B (Q975Z6; by sequence model)
- Sulfurovum sp. (strain NBC37-1): gatB, Aspartyl/glutamyl-tRNA(Asn/Gln) amidotransferase subunit B (A6QAM1; by sequence model)
- Symbiobacterium thermophilum (strain DSM 24528 / JCM 14929 / IAM 14863 / T): gatB, Aspartyl/glutamyl-tRNA(Asn/Gln) amidotransferase subunit B (Q67KJ3; by sequence model)
- Synechococcus elongatus (strain ATCC 33912 / PCC 7942 / FACHB-805) (Anacystis nidulans R2): gatB, Aspartyl/glutamyl-tRNA(Asn/Gln) amidotransferase subunit B (Q31S19; by sequence model)
- Synechococcus sp. (strain ATCC 27144 / PCC 6301 / SAUG 1402/1) (Anacystis nidulans): gatB, Aspartyl/glutamyl-tRNA(Asn/Gln) amidotransferase subunit B (Q5N294; by sequence model)
- Synechococcus sp. (strain CC9605): gatB, Aspartyl/glutamyl-tRNA(Asn/Gln) amidotransferase subunit B (Q3AGQ3; by sequence model)
- Synechococcus sp. (strain CC9902): gatB, Aspartyl/glutamyl-tRNA(Asn/Gln) amidotransferase subunit B (Q3AVV7; by sequence model)
- Synechococcus sp. (strain JA-2-3B'a(2-13)) (Cyanobacteria bacterium Yellowstone B-Prime): gatB, Aspartyl/glutamyl-tRNA(Asn/Gln) amidotransferase subunit B (Q2JNH3; by sequence model)
- Synechococcus sp. (strain JA-3-3Ab) (Cyanobacteria bacterium Yellowstone A-Prime): gatB, Aspartyl/glutamyl-tRNA(Asn/Gln) amidotransferase subunit B (Q2JXB3; by sequence model)
- Synechococcus sp. (strain WH7803): gatB, Aspartyl/glutamyl-tRNA(Asn/Gln) amidotransferase subunit B (A5GPE6; by sequence model)
- Synechocystis sp. (strain ATCC 27184 / PCC 6803 / Kazusa): gatB, Aspartyl/glutamyl-tRNA(Asn/Gln) amidotransferase subunit B (P74215; by sequence model)
- Syntrophotalea carbinolica (strain DSM 2380 / NBRC 103641 / GraBd1) (Pelobacter carbinolicus): gatB, Aspartyl/glutamyl-tRNA(Asn/Gln) amidotransferase subunit B (Q3A2J9; by sequence model)
- Syntrophus aciditrophicus (strain SB): gatB1, Aspartyl/glutamyl-tRNA(Asn/Gln) amidotransferase subunit B-1 (Q2LPY6; by sequence model); gatB2, Aspartyl/glutamyl-tRNA(Asn/Gln) amidotransferase subunit B-2 (Q2LXN0; by sequence model)
- Talaromyces marneffei (strain ATCC 18224 / CBS 334.59 / QM 7333) (Penicillium marneffei): PMAA_019330, Glutamyl-tRNA(Gln) amidotransferase subunit B, mitochondrial (B6Q348; by sequence model)
- Talaromyces stipitatus (strain ATCC 10500 / CBS 375.48 / QM 6759 / NRRL 1006) (Penicillium stipitatum): TSTA_027330, Glutamyl-tRNA(Gln) amidotransferase subunit B, mitochondrial (B8M501; by sequence model)
- Teredinibacter turnerae (strain ATCC 39867 / T7901): gatB, Aspartyl/glutamyl-tRNA(Asn/Gln) amidotransferase subunit B (C5BSY9; by sequence model)
- Thermoanaerobacter pseudethanolicus (strain ATCC 33223 / 39E) (Clostridium thermohydrosulfuricum): gatB, Aspartyl/glutamyl-tRNA(Asn/Gln) amidotransferase subunit B (B0KBN3; by sequence model)
- Thermoanaerobacter sp. (strain X514): gatB, Aspartyl/glutamyl-tRNA(Asn/Gln) amidotransferase subunit B (B0K3S4; by sequence model)
- Thermobifida fusca (strain YX): gatB, Aspartyl/glutamyl-tRNA(Asn/Gln) amidotransferase subunit B (Q47SC0; by sequence model)
- Thermodesulfovibrio yellowstonii (strain ATCC 51303 / DSM 11347 / YP87): gatB, Aspartyl/glutamyl-tRNA(Asn/Gln) amidotransferase subunit B (B5YL60; by sequence model)
- Thermomicrobium roseum (strain ATCC 27502 / DSM 5159 / P-2): gatB, Aspartyl/glutamyl-tRNA(Asn/Gln) amidotransferase subunit B (B9KZK4; by sequence model)
- Thermosipho africanus (strain TCF52B): gatB, Aspartyl/glutamyl-tRNA(Asn/Gln) amidotransferase subunit B (B7IHR3; by sequence model)
- Thermosipho melanesiensis (strain DSM 12029 / CIP 104789 / BI429): gatB, Aspartyl/glutamyl-tRNA(Asn/Gln) amidotransferase subunit B (A6LLK6; by sequence model)
- Thermosynechococcus vestitus (strain NIES-2133 / IAM M-273 / BP-1): gatB, Aspartyl/glutamyl-tRNA(Asn/Gln) amidotransferase subunit B (Q8DGC4; by sequence model)
- Thermotoga maritima (strain ATCC 43589 / DSM 3109 / JCM 10099 / NBRC 100826 / MSB8): gatB, Aspartyl/glutamyl-tRNA(Asn/Gln) amidotransferase subunit B (Q9X100; by sequence model)
- Thermotoga neapolitana (strain ATCC 49049 / DSM 4359 / NBRC 107923 / NS-E): gatB, Aspartyl/glutamyl-tRNA(Asn/Gln) amidotransferase subunit B (B9K942; by sequence model)
- Thermotoga petrophila (strain ATCC BAA-488 / DSM 13995 / JCM 10881 / RKU-1): gatB, Aspartyl/glutamyl-tRNA(Asn/Gln) amidotransferase subunit B (A5IMT3; by sequence model)
- Thermotoga sp. (strain RQ2): gatB, Aspartyl/glutamyl-tRNA(Asn/Gln) amidotransferase subunit B (B1LC74; by sequence model)
- Thermus thermophilus (strain ATCC 27634 / DSM 579 / HB8): gatB, Aspartyl/glutamyl-tRNA(Asn/Gln) amidotransferase subunit B (Q9LCX2; by sequence model)
- Thermus thermophilus (strain ATCC BAA-163 / DSM 7039 / HB27): gatB, Aspartyl/glutamyl-tRNA(Asn/Gln) amidotransferase subunit B (Q72H75; by sequence model)
- Thioalkalivibrio sulfidiphilus (strain HL-EbGR7): gatB, Aspartyl/glutamyl-tRNA(Asn/Gln) amidotransferase subunit B (B8GL96; by sequence model)
- Thiobacillus denitrificans (strain ATCC 25259 / T1): gatB, Aspartyl/glutamyl-tRNA(Asn/Gln) amidotransferase subunit B (Q3SM40; by sequence model)
- Treponema denticola (strain ATCC 35405 / DSM 14222 / CIP 103919 / JCM 8153 / KCTC 15104): gatB, Aspartyl/glutamyl-tRNA(Asn/Gln) amidotransferase subunit B (P61348; by sequence model)
- Treponema pallidum (strain DSM 117211 / Nichols): gatB, Aspartyl/glutamyl-tRNA(Asn/Gln) amidotransferase subunit B (O83984; by sequence model)
- Treponema pallidum subsp. pallidum (strain SS14): gatB, Aspartyl/glutamyl-tRNA(Asn/Gln) amidotransferase subunit B (B2S4Q8; by sequence model)
- Trichlorobacter lovleyi (strain ATCC BAA-1151 / DSM 17278 / SZ) (Geobacter lovleyi): gatB, Aspartyl/glutamyl-tRNA(Asn/Gln) amidotransferase subunit B (B3EA25; by sequence model)
- Trichodesmium erythraeum (strain IMS101): gatB, Aspartyl/glutamyl-tRNA(Asn/Gln) amidotransferase subunit B (Q10XY9; by sequence model)
- Trichormus variabilis (strain ATCC 29413 / PCC 7937) (Anabaena variabilis): gatB, Aspartyl/glutamyl-tRNA(Asn/Gln) amidotransferase subunit B (Q3M629; by sequence model)
- Tropheryma whipplei (strain TW08/27) (Whipple's bacillus): gatB, Aspartyl/glutamyl-tRNA(Asn/Gln) amidotransferase subunit B (Q83HX1; by sequence model)
- Tropheryma whipplei (strain Twist) (Whipple's bacillus): gatB, Aspartyl/glutamyl-tRNA(Asn/Gln) amidotransferase subunit B (Q83GA2; by sequence model)
- Ureaplasma parvum serovar 3 (strain ATCC 27815 / 27 / NCTC 11736): gatB, Aspartyl/glutamyl-tRNA(Asn/Gln) amidotransferase subunit B (B1AJI4; by sequence model)
- Ureaplasma parvum serovar 3 (strain ATCC 700970): gatB, Aspartyl/glutamyl-tRNA(Asn/Gln) amidotransferase subunit B (Q9PPU6; by sequence model)
- Ureaplasma urealyticum serovar 10 (strain ATCC 33699 / Western): gatB, Aspartyl/glutamyl-tRNA(Asn/Gln) amidotransferase subunit B (B5ZC51; by sequence model)
- Vanderwaltozyma polyspora (strain ATCC 22028 / DSM 70294 / BCRC 21397 / CBS 2163 / NBRC 10782 / NRRL Y-8283 / UCD 57-17) (Kluyveromyces polysporus): PET112, Glutamyl-tRNA(Gln) amidotransferase subunit B, mitochondrial (A7TI41; by sequence model)
- Variovorax paradoxus (strain S110): gatB, Aspartyl/glutamyl-tRNA(Asn/Gln) amidotransferase subunit B (C5CY39; by sequence model)
- Verticillium alfalfae (strain VaMs.102 / ATCC MYA-4576 / FGSC 10136) (Verticillium wilt of alfalfa) (Verticillium albo-atrum): VDBG_03509, Glutamyl-tRNA(Gln) amidotransferase subunit B, mitochondrial (C9SFZ6; by sequence model)
- Vesicomyosocius okutanii subsp. Calyptogena okutanii (strain HA): gatB, Aspartyl/glutamyl-tRNA(Asn/Gln) amidotransferase subunit B (A5CX66; by sequence model)
- Wolbachia pipientis subsp. Culex pipiens (strain wPip): gatB, Aspartyl/glutamyl-tRNA(Asn/Gln) amidotransferase subunit B (B3CN64; by sequence model)
- Wolbachia pipientis wMel: gatB, Aspartyl/glutamyl-tRNA(Asn/Gln) amidotransferase subunit B (P61349; by sequence model)
- Wolbachia sp. subsp. Brugia malayi (strain TRS): gatB, Aspartyl/glutamyl-tRNA(Asn/Gln) amidotransferase subunit B (Q5GRT2; by sequence model)
- Wolbachia sp. subsp. Drosophila simulans (strain wRi): gatB, Aspartyl/glutamyl-tRNA(Asn/Gln) amidotransferase subunit B (C0R5B9; by sequence model)
- Wolinella succinogenes (strain ATCC 29543 / DSM 1740 / CCUG 13145 / JCM 31913 / LMG 7466 / NCTC 11488 / FDC 602W) (Vibrio succinogenes): gatB, Aspartyl/glutamyl-tRNA(Asn/Gln) amidotransferase subunit B (Q7M7Y2; by sequence model)
- Xanthobacter versatilis: gatB, Aspartyl/glutamyl-tRNA(Asn/Gln) amidotransferase subunit B (A7IMA9; by sequence model)
- Yarrowia lipolytica (strain CLIB 122 / E 150) (Yeast) (Candida lipolytica): PET112, Glutamyl-tRNA(Gln) amidotransferase subunit B, mitochondrial (Q6C6I6; by sequence model)
- Zygosaccharomyces rouxii (Yeast) (Saccharomyces rouxii): PET112, Glutamyl-tRNA(Gln) amidotransferase subunit B, mitochondrial (C5DQW8; by sequence model)
- Zymomonas mobilis subsp. mobilis (strain ATCC 31821 / ZM4 / CP4): gatB, Aspartyl/glutamyl-tRNA(Asn/Gln) amidotransferase subunit B (Q5NPF4; by sequence model)

Literature: PMID:19417106, PMID:19520089, PMID:24692665, PMID:18667535, PMID:15611111, PMID:11371208, PMID:19805282, PMID:10966471, PMID:9789001

These participants make up RHEA:57908: L-glutamyl-tRNA(Gln) + ATP = 5-phospho-L-glutamyl-tRNA(Gln) + ADP
Cross-references: MetaCyc RXN-20082
Comment: RHEA:57908 part of RHEA:17521 (part 3 of 3)
